Reaction: (4E)-2-oxo-hex-4-enoate + H2O = (3Z)-4-hydroxy-2-oxohexenoate
Not balanced or not checked.
Compounds:
- (4E)-2-oxo-hex-4-enoate (MNXM729048; metacycM:CPD-9165), C6H7O3, charge -1, SMILES CC/C=C/C(=O)C(=O)[O-]
- H2O (WATER; mnx:WATER), H2O, charge 0, SMILES [H]O[H]
- (3Z)-4-hydroxy-2-oxohexenoate (MNXM9881; metacycM:CPD-9166), C6H7O4, charge -1, SMILES CC/C(O)=C/C(=O)C(=O)[O-]

The same reaction in each source database:
- ModelSEED: H2O + 2-oxo-4-hexenoate = 2 H+ + 2-oxo-4-hydroxyhexanoate

Names: RXN-8842.c

Source identifiers: ModelSEED rxn25189
MetaNetX MNXR177335
